Pathway figure: Extrarenal Effects of Aldosterone on Potassium Homeostasis
Paper: Extrarenal Effects of Aldosterone on Potassium Homeostasis. Biff F. Palmer, et al. Kidney360. 2022 Mar 31;3(3):561-568. PMC9034816, F1
Text mining of the figure suggests these Homo sapiens genes: NEUROD1, TUBB4B, IRS1, PRKAR1A, PRKAR1B, PRKAR2A, PRKAR2B, PRKACA, PRKACB, PRKACG, PDPK1, SLC2A4, AKT1, AKT2, AKT3, DNAH8

Caption: Cell model illustrating β2-adrenergic and insulin-mediated regulatory pathways for K+ uptake in skeletal muscle. β2-Adrenergic stimulation and insulin both lead to K+ uptake by stimulating the activity of the Na+-K+-ATPase pump primarily in skeletal muscle, but they do so through different signaling pathways. β2-Adrenergic stimulation leads to increased pump activity through a cAMP- and protein kinase A–dependent pathway. Insulin binding to its receptor leads to phosphorylation of the insulin receptor substrate protein (IRS-1), which in turns binds to phosphatidylinositide 3-kinase (PI3-K). The IRS/1-PI3-K interaction leads to activation of 3-phosphoinositide dependent protein kinase-1. The stimulatory effect of insulin on glucose uptake and K+ uptake diverge at this point. A serine/threonine protein kinase–dependent pathway is responsible for membrane insertion of the glucose transporter protein GLUT4, whereas activation of atypical protein kinase C leads to membrane insertion of the Na+-K+-ATPase pump. Not shown is that insulin stimulates pump activity by increasing cell Na+ brought about by a stimulatory effect on the Na+-H+ antiporter.
